Curated chemical-gene interactions, Comparative Toxicogenomics Database
Organism: Homo sapiens

Effects on cell and tissue processes:
- the compound results in increased cellular aldehyde metabolic process, in Microsomes, Liver (PMID 32633501)
- [the compound results in increased cellular aldehyde metabolic process] promotes the reaction [malealdehyde analog binds to Glutathione], in Microsomes, Liver (PMID 32633501)
- [Acetylcysteine co-treated with the compound] results in increased negative regulation of monooxygenase activity, in Microsomes, Liver (PMID 28726718)
- [[Acetylcysteine co-treated with the compound] results in increased negative regulation of monooxygenase activity] which results in decreased oxidation of Dextromethorphan, in Microsomes, Liver (PMID 28726718)
- [[[Acetylcysteine co-treated with the compound] results in increased negative regulation of monooxygenase activity] which results in decreased oxidation of Dextromethorphan] which results in decreased chemical synthesis of Dextrorphan, in Microsomes, Liver (PMID 28726718)
- [[Acetylcysteine co-treated with the compound] results in increased negative regulation of monooxygenase activity] which results in decreased oxidation of Mephenytoin, in Microsomes, Liver (PMID 28726718)
- [[[Acetylcysteine co-treated with the compound] results in increased negative regulation of monooxygenase activity] which results in decreased oxidation of Mephenytoin] which results in decreased chemical synthesis of 4-hydroxymephenytoin, in Microsomes, Liver (PMID 28726718)
- [[Acetylcysteine co-treated with the compound] results in increased negative regulation of monooxygenase activity] which results in decreased oxidation of Midazolam, in Microsomes, Liver (PMID 28726718)
- [[[Acetylcysteine co-treated with the compound] results in increased negative regulation of monooxygenase activity] which results in decreased oxidation of Midazolam] which results in decreased chemical synthesis of 1-hydroxymethylmidazolam, in Microsomes, Liver (PMID 28726718)
- [[Acetylcysteine co-treated with the compound] results in increased negative regulation of monooxygenase activity] which results in decreased oxidation of Tacrine, in Microsomes, Liver (PMID 28726718)
- [[[Acetylcysteine co-treated with the compound] results in increased negative regulation of monooxygenase activity] which results in decreased oxidation of Tacrine] which results in decreased chemical synthesis of velnacrine, in Microsomes, Liver (PMID 28726718)
- [[Acetylcysteine co-treated with the compound] results in increased negative regulation of monooxygenase activity] which results in decreased oxidation of Testosterone, in Microsomes, Liver (PMID 28726718)
- [[[Acetylcysteine co-treated with the compound] results in increased negative regulation of monooxygenase activity] which results in decreased oxidation of Testosterone] which results in decreased chemical synthesis of 6 beta-hydroxytestosterone, in Microsomes, Liver (PMID 28726718)
- [[Acetylcysteine co-treated with the compound] results in increased negative regulation of monooxygenase activity] which results in decreased oxidation of Warfarin, in Microsomes, Liver (PMID 28726718)
- [[[Acetylcysteine co-treated with the compound] results in increased negative regulation of monooxygenase activity] which results in decreased oxidation of Warfarin] which results in decreased chemical synthesis of 7-hydroxywarfarin, in Microsomes, Liver (PMID 28726718)

Compound: N(alpha)-acetyllysine (MeSH C002315)
